DUSP1 (Homo sapiens): relations recorded in HumanCyc
These relations were computed from reaction records, so a cited paper may support only one of the underlying steps.

DUSP1 catalyses a step that precedes the step catalysed by GALNT1 [PMID 7592619, 8690719]; GALNT10; GALNT11; GALNT12; GALNT13; GALNT14; GALNT15; GALNT16; GALNT17; GALNT18; GALNT2; GALNT3; GALNT4; GALNT5; GALNT6; GALNT7; GALNT8; GALNT9; GALNTL6; OGT [PMID 2137449]; SELENOO [PMID 30270044]; TPST1 [PMID 9501187]; TPST2.